A KEGG ortholog group

Reactions catalysed:
- Starch <=> Dextrin + Maltose (R02112)
- Maltodextrin + H2O <=> Maltose (R11262)

Pathways:
- Starch and sucrose metabolism (map00500)
- Metabolic pathways (map01100)
- Biosynthesis of secondary metabolites (map01110)

Functional classification:
- Enzymes > 3. Hydrolases > 3.2  Glycosylases > 3.2.1  Glycosidases, i.e. enzymes that hydrolyse O- and S-glycosyl compounds > 3.2.1.133  glucan 1,4-alpha-maltohydrolase

This ortholog is maltogenic alpha-amylase.
KEGG ortholog K05992
Symbol: amyM
EC: 3.2.1.133

Cross-references:
- COG: COG0366
- GO: 0043897
- CAZy: GH13

References:
- Diderichsen B and Christiansen L. Cloning of a maltogenic alpha-amylase from Bacillus stearothermophilus. FEMS Microbiol Lett 56:53-9 (1988) doi:10.1111/j.1574-6968.1988.tb03149.x
